Pathway figure: Pathway analysis shows apolipoprotein E along with its respective interactions in Parkinson’s disease and schizophrenia pathway
Paper: Evaluation of Serum Apolipoprotein E as a Potential Biomarker for Pharmacological Therapeutic Efficacy Monitoring in Dopamine Dictated Disease Spectrum of Schizophrenia and Parkinson’s disease: A Preliminary Study. Ashish Kumar Gupta, et al. J Cent Nerv Syst Dis. 2018;10:1179573518803585. PMC6178121, F2
Text mining of the figure suggests these Homo sapiens genes: FLNA, SNCA, SLC1A1, SLC25A6, C3, CASP3, PTEN, DCTN1, CASP1, APP, MYO1A, GIPC1, NEFM, PPIF, SRPK2, SMAD2, LRP2, A2M, BCL2, LRP8, CYC1, VLDLR, LDLR, LRP1, PSEN1

Caption: Pathway analysis shows apolipoprotein E along with its respective interactions in Parkinson’s disease and schizophrenia pathway. Apolipoprotein E is shown in white node, its interacting nodes in Parkinson’s disease pathway are highlighted in green, interacting nodes in schizophrenia pathway are highlighted in pink, and nodes that are common to both the pathways are in blue colour. First node interactions are shown circled by bold lines; and interactions from there on are shown circled by normal lines. Interactions that are connecting the nodes are shown by grey lines.
